Phosphatidylcholine Biosynthesis PC(11M3/11D5) (SMP0030287, PW031169)

Organism: Homo sapiens
Category: Metabolite Pathway / Metabolic

Description
Phosphatidylcholines (PC) are a class of phospholipids that incorporate a phosphocholine headgroup into a diacylglycerol backbone. They are the most abundant phospholipid in eukaryotic cell membranes and has both structural and signalling roles. In eukaryotes, there exist two phosphatidylcholine biosynthesis pathways: the Kennedy pathway and the methylation pathway. The Kennedy pathway begins with the direct phosphorylation of free choline into phosphocholine followed by conversion into CDP-choline and subsequently phosphatidylcholine. It is the major synthesis route in animals. The methylation pathway involves the 3 successive methylations of phosphatidylethanolamine to form phosphatidylcholine. The first reaction of the Kennedy pathway involves the cytosol-localized enzyme choline/ethanolamine kinase catalyzing the conversion of choline into phosphocholine. Second, choline-phosphate cytidylyltransferase, localized to the endoplasmic reticulum membrane, catalyzes the conversion of phosphocholine to CDP-choline. Last, choline/ethanolaminephosphotransferase catalyzes phosphatidylcholine biosynthesis from CDP-choline. It requires either magnesium or manganese ions as cofactors. A parallel Kennedy pathway forms phosphatidylethanolamine from ethanolamine - the only difference being a different enzyme, ethanolamine-phosphate cytidylyltransferase, catalyzing the second step. Phosphatidylethanolamine is also synthesized from phosphatidylserine in the mitochondrial membrane by phosphatidylserine decarboxylase. Phosphatidylethanolamine funnels into the methylation pathway in which phosphatidylethanolamine N-methyltransferase (PEMT) then catalyzes three sequential N-methylation steps to convert phosphatidylethanolamine to phosphatidylcholine. PEMT uses S-adenosyl-L-methionine as a methyl donor.

Reactions and transport
1. Ethanolamine + Adenosine triphosphate => Adenosine diphosphate + Hydrogen Ion + O-Phosphoethanolamine; enzyme: Choline kinase alpha (CHKA); EC 2.7.1.82
2. Cytidine triphosphate + O-Phosphoethanolamine => CDP-Ethanolamine + Pyrophosphate; enzyme: Ethanolamine-phosphate cytidylyltransferase (PCYT2); EC 2.7.7.14
3. CDP-Ethanolamine + DG(11M3/11D5/0:0) => Cytidine monophosphate + PE(11M3/11D5); enzyme: Choline/ethanolaminephosphotransferase 1 (CEPT1)
4. PE(11M3/11D5) + S-Adenosylmethionine => S-Adenosylhomocysteine + PE-NMe(11M3/11D5); enzyme: Phosphatidylethanolamine N-methyltransferase (PEMT)
5. PE-NMe(11M3/11D5) + S-Adenosylmethionine => S-Adenosylhomocysteine + PE-NMe2(11M3/11D5); enzyme: Phosphatidylethanolamine N-methyltransferase (PEMT); EC 2.1.1.71
6. PE-NMe2(11M3/11D5) + S-Adenosylmethionine => S-Adenosylhomocysteine + PC(11M3/11D5); enzyme: Phosphatidylethanolamine N-methyltransferase (PEMT); EC 2.1.1.71
7. Choline + Adenosine triphosphate => Adenosine diphosphate + Phosphorylcholine; enzyme: Choline kinase alpha (CHKA)
8. Cytidine triphosphate + Phosphorylcholine => CDP-Choline + Pyrophosphate; enzyme: Choline-phosphate cytidylyltransferase A (PCYT1A); EC 2.7.7.15
9. CDP-Choline + DG(11M3/11D5/0:0) => Cytidine monophosphate + Hydrogen Ion + PC(11M3/11D5); enzyme: Choline/ethanolaminephosphotransferase 1 (CEPT1)
10. PS(11M3/11D5) => PE(11M3/11D5) + Carbon dioxide; enzyme: Phosphatidylserine decarboxylase proenzyme (PISD)

Proteins
Phosphatidylethanolamine N-methyltransferase (PEMT, Q9UBM1); Phosphatidylserine decarboxylase proenzyme (PISD, Q9UG56); Ethanolamine-phosphate cytidylyltransferase (PCYT2, Q99447); Choline/ethanolaminephosphotransferase 1 (CEPT1, Q9Y6K0); Choline kinase alpha (CHKA, P35790); Choline-phosphate cytidylyltransferase A (PCYT1A, P49585)

Metabolites
Adenosine diphosphate; Adenosine triphosphate; CDP-Choline; CDP-Ethanolamine; Carbon dioxide; Choline; Cytidine monophosphate; Cytidine triphosphate; DG(11M3/11D5/0:0); Ethanolamine; Hydrogen Ion; O-Phosphoethanolamine; PC(11M3/11D5); PE(11M3/11D5); PE-NMe(11M3/11D5); PE-NMe2(11M3/11D5); PS(11M3/11D5); Phosphorylcholine; Pyrophosphate; S-Adenosylhomocysteine; S-Adenosylmethionine

References
PMID 19915674, PMID 22791820, PMID 10893425, PMID 24387990, PMID 24387991, PMID 7918629, PMID 9083101, PMID 14702039